RHEA:52056: 12-hexadecanoyloxy-octadecanoate + H2O = 12-hydroxyoctadecanoate + hexadecanoate + H(+)

Left side:
- 12-hexadecanoyloxy-octadecanoate [12-PAHSA(1−)]: CHEBI:83677; formula C34H65O4, charge -1; SMILES CCCCCCCCCCCCCCCC(=O)OC(CCCCCC)CCCCCCCCCCC(=O)[O-]
- H2O [water]: CHEBI:15377; formula H2O, charge 0; SMILES O
Right side:
- 12-hydroxyoctadecanoate: CHEBI:84201; formula C18H35O3, charge -1; SMILES CCCCCCC(O)CCCCCCCCCCC(=O)[O-]
- hexadecanoate: CHEBI:7896; formula C16H31O2, charge -1; SMILES CCCCCCCCCCCCCCCC(=O)[O-]
- H(+) [hydron]: CHEBI:15378; formula H, charge 1; SMILES [H+]
Reaction SMILES (left to right): CCCCCCCCCCCCCCCC(=O)OC(CCCCCC)CCCCCCCCCCC(=O)[O-].[H]O[H]>>CCCCCCC(O)CCCCCCCCCCC(=O)[O-].CCCCCCCCCCCCCCCC(=O)[O-].[H+]
Status: approved, chemically balanced.
Gene Ontology function: GO:0120573 FAHFA hydrolase activity

Enzymes curated in Swiss-Prot (10 proteins, 5 organisms):
- Homo sapiens (Human): CEL, Bile salt-activated lipase (P19835; physiological direction left-to-right; by similarity); ADTRP, Androgen-dependent TFPI-regulating protein (Q96IZ2; physiological direction left-to-right; experimental; PMID:27018888); AIG1, Androgen-induced gene 1 protein (Q9NVV5; physiological direction left-to-right; experimental; PMID:27018888)
- Mus musculus (Mouse): Cel, Bile salt-activated lipase (Q64285; physiological direction left-to-right; experimental; PMID:27509211); Adtrp, Androgen-dependent TFPI-regulating protein (Q8C138; physiological direction left-to-right; by similarity); Aig1, Androgen-induced gene 1 protein (Q9D8B1; physiological direction left-to-right; by similarity)
- Bos taurus (Bovine): CEL, Bile salt-activated lipase (P30122; physiological direction left-to-right; by similarity)
- Mesocricetus auratus (Golden hamster): ADTRP, Androgen-dependent TFPI-regulating protein (Q60534; physiological direction left-to-right; by similarity)
- Rattus norvegicus (Rat): Cel, Bile salt-activated lipase (P07882; physiological direction left-to-right; by similarity); Adtrp, Androgen-dependent TFPI-regulating protein (Q5M828; physiological direction left-to-right; by similarity)

Literature: PMID:27018888, PMID:27509211
